ATR monomer [nucleoplasm]
Signalling relations curated in SPIKE. Organism: Homo sapiens.
ATR monomer [nucleoplasm]

Family with members: ATR